Caption: Proposed mechanism for exercise-induced mitochondrial biogenesis via NAD+/NADH metabolism. PARP, poly [ADP-ribose] polymerase; SIRT, sirtuin; GCN5, general control of amino acid synthesis; PGC1α, peroxisome proliferator-activated receptor-γ coactivator 1α; CtBP, COOH-terminal binding protein. Increased ATP demand during exercise leads to an increase in the free cytosolic/nuclear and mitochondrial NAD+ level and NAD+/NADH ratio, which provides increased substrate for the NAD+-consuming enzymes (in purple), SIRT1, SIRT3, PARP1, and PARP2. Exercise also reduces the availability of NADH, the predominant covalent activator of CtBP. It is hypothesized that during exercise increased ATP production is facilitated by SIRT3-mediated deacetylation of a series of enzymes in the TCA cycle, β-oxidation, and ETC. In parallel, SIRT3 acutely reduces mitochondrial protein synthesis, which maximizes the availability of reducing equivalents for ATP production. Whether SIRT3 is required for induction of mitochondrial biogenesis after exercise remains to be determined. In response to exercise, SIRT1 is also activated by increased cytosolic/nuclear NAD+ levels, and while it likely can contribute to mitochondrial biogenesis through PGC1α-dependent and -independent mechanisms, it is not required for exercise-mediated deacetylation of PGC1α. Rather, acute exercise appears to reduce the inhibitory effect of the acetyltransferase GCN5 on PGC1α, via a mechanism that is still to be determined. PARP1 and PARP2 are able to directly or indirectly modulate SIRT1 activity (and mitochondrial biogenesis) by competing for NAD+, although the effects of exercise on the activity of these enzymes is unknown. Also, whether SIRT1 is required for the ability of PARP inhibition to induce mitochondrial biogenesis in skeletal muscle in vivo is not known. The transcriptional corepressor CtBP is activated by NADH, and it is hypothesized that during or after exercise, reductions in the cytosolic/nuclear NADH level reduces the repressive effects of CtBP on transcriptional modulators of mitochondrial biogenesis. Ultimately, increased activity of enzymes of the ETC, TCA cycle, and β-oxidation and/or increased mitochondrial number (i.e., biogenesis) leads to an enhanced capacity of mitochondria and muscle to generate ATP. Dotted lines indicate a hypothesized contribution of the pathway or that the data to date provides an incomplete perspective.
Paper: NAD+/NADH and skeletal muscle mitochondrial adaptations to exercise. Amanda T. White, et al. Am J Physiol Endocrinol Metab. 2012 Aug 1;303(3):E308-E321. PMC3423123, Fig. 3
Pathway figure: Proposed mechanism for exercise-induced mitochondrial biogenesis via NAD+/NADH metabolism
